Ortholog: centriolin
KEGG ortholog K16770
Symbol: CNTRL

[Functional classification]
* KEGG Orthology (KO) > Brite Hierarchies > Protein families: genetic information processing > Chromosome and associated proteins
* Chromosome and associated proteins > Eukaryotic type > Centrosome formation proteins > Other centrosome associated proteins

[Genes in model organisms]
* Homo sapiens (human): CNTRL
* Mus musculus (house mouse): Cntrl
* Rattus norvegicus (rat): Cntrl
* Danio rerio (zebrafish): cntrl

[References]
* Ou YY et al. CEP110 and ninein are located in a specific domain of the centrosome associated with centrosome maturation. J Cell Sci 115:1825-35 (2002)
* Gromley A et al. Centriolin anchoring of exocyst and SNARE complexes at the midbody is required for secretory-vesicle-mediated abscission. Cell 123:75-87 (2005) doi:10.1016/j.cell.2005.07.027
